Methylglyoxal degradation in Psychromonas ingrahamii (strain DSM 17664 / CCUG 51855 / 37)

Class: Secondary metabolite metabolism

Sub-pathway: (R)-lactate from methylglyoxal
Step 2 of 2: Hydroxyacylglutathione hydrolase, gene gloB (Ping_0498), UniProt A1SS88, EC 3.1.2.6
  an S-(2-hydroxyacyl)glutathione + H2O = a 2-hydroxy carboxylate + glutathione + H(+) [RHEA:21864]
  Cofactors: Zn(2+)
  Evidence for the pathway: by sequence model
